Complex: Fkbp5-Hsp90aa1-Hspa1a-Nr3c1 complex
Organism: Mus musculus
Source: CORUM 5.0

Subunits:
- Fkbp5
- Hsp90aa1
- Hspa1a
- Nr3c1